# Promethazine
KEGG drug group DG00385

[Class]
- Anti-allergic agent
- DG01557  Histamine receptor antagonist
- DG01482  Histamine receptor H1 antagonist
- Metabolizing enzyme substrate
- DG01644  CYP2D6 substrate

[Members]
- D00494  Promethazine (JAN/INN)
- D00480  Promethazine hydrochloride (JP19/USP)  <JP/US>
- D01242  Promethazine teoclate (JAN/INN)
- D03290  Promethazine methylenedisalicylate (JAN)  <JP>
- D08432  Promethazine maleate
- D08768  Promethazine hibenzate  <JP>

[Comment]
- ATC code: D04AA10 R06AD02
